Drug group: Dasatinib
KEGG drug group DG00714

Class
* Antineoplastic
* DG01918  Tyrosine kinase inhibitor
* DG03161  BCR-ABL inhibitor
* Metabolizing enzyme substrate
* DG01633  CYP3A/CYP3A4 substrate
* DG02913  CYP3A4 substrate
* DG03306  FMO substrate
* DG02950  FMO3 substrate
* DG02924  UGT substrate

Members
* D03658  Dasatinib (JAN/INN)  <JP>
* D06414  Dasatinib (USAN); Dasatinib hydrate (JAN)  <JP/US>
* D12609  Dasatinib laurylsulfate (USAN)

Comment
* ATC code: L01EA02
